Complex: WAVE1 complex
Organism: Bos taurus
Source: CORUM 5.0

Subunits:
- ABI2
- BRK1
- CYFIP1
- NCKAP1
- WASF1